MNXR200383: reaction in the MetaNetX namespace

Reaction: an L-seryl-[tRNAsec] + AMP = L-seryl-5'-AMP + a tRNAsec
Not balanced or not checked.
Compounds:
- an L-seryl-[tRNAsec] (MNXM163837; metacycM:L-seryl-SEC-tRNAs), C31H40N12O23P3*, charge -2, SMILES [*]OP(=O)([O-])OC[C@H]1O[C@@H](N2C=CC(N)=NC2=O)[C@H](O)[C@@H]1OP(=O)([O-])OC[C@H]1O[C@@H](N2C=CC(N)=NC2=O)[C@H](O)[C@@H]1OP(=O)([O-])OC[C@H]1O[C@@H](N2C=NC3=C(N)N=CN=C32)[C@H](OC(=O)[C@@H]([NH3+])CO)[C@@H]1O
- AMP (MNXM728294; chebi:456215), C10H12N5O7P, charge -2, SMILES NC1=NC=NC2=C1N=CN2[C@@H]1O[C@H](COP(=O)([O-])[O-])[C@@H](O)[C@H]1O
- L-seryl-5'-AMP (MNXM726941; chebi:61231), C13H18N6O9P, charge -1, SMILES NC1=NC=NC2=C1N=CN2[C@@H]1O[C@H](COP(=O)([O-])OC(=O)[C@@H](N)CO)[C@@H](O)[C@H]1O
- a tRNAsec (MNXM96150; metacycM:tRNA-Sec), C28H34N11O21P3*, charge -3, SMILES [*]OP(=O)([O-])OC[C@H]1O[C@@H](N2C=CC(N)=NC2=O)[C@H](O)[C@@H]1OP(=O)([O-])OC[C@H]1O[C@@H](N2C=CC(N)=NC2=O)[C@H](O)[C@@H]1OP(=O)([O-])OC[C@H]1O[C@@H](N2C=NC3=C(N)N=CN=C32)[C@H](O)[C@@H]1O

The same reaction in each source database:
- MetaCyc RXN-23912: (L-seryl)adenylate + a tRNAsec => an L-seryl-[tRNAsec] + AMP + H+
